A KEGG ortholog group

## Reactions catalysed
- FMN + H2O <=> Riboflavin + Orthophosphate (R00548)
- 5-Amino-6-(5'-phospho-D-ribitylamino)uracil + H2O <=> 5-Amino-6-(1-D-ribitylamino)uracil + Orthophosphate (R07280)

## Pathways
- Riboflavin metabolism (map00740)
- Metabolic pathways (map01100)
- Biosynthesis of secondary metabolites (map01110)
- Biosynthesis of cofactors (map01240)

## Modules
- Riboflavin biosynthesis, plants and bacteria, GTP => riboflavin/FMN/FAD (M00125)

## Functional classification
- Enzymes > 3. Hydrolases > 3.1  Acting on ester bonds > 3.1.3  Phosphoric-monoester hydrolases > 3.1.3.102  FMN hydrolase
- Enzymes > 3. Hydrolases > 3.1  Acting on ester bonds > 3.1.3  Phosphoric-monoester hydrolases > 3.1.3.104  5-amino-6-(5-phospho-D-ribitylamino)uracil phosphatase

Name of this ortholog: FMN hydrolase / 5-amino-6-(5-phospho-D-ribitylamino)uracil phosphatase
KEGG ortholog K20860
Symbol: FHY1
EC: 3.1.3.102, 3.1.3.104

## Genes in model organisms
- Arabidopsis thaliana (thale cress): FHY1
- Oryza sativa japonica (Japanese rice): 9268251

## Cross-references
- GO: 0090711 0043726

## References
- Rawat R et al. An FMN hydrolase of the haloacid dehalogenase superfamily is active in plant chloroplasts. J Biol Chem 286:42091-8 (2011) doi:10.1074/jbc.M111.260885
- Haase I et al. Enzymes from the haloacid dehalogenase (HAD) superfamily catalyse the elusive dephosphorylation step of riboflavin biosynthesis. Chembiochem 14:2272-5 (2013) doi:10.1002/cbic.201300544
